tRNA-uridine 2-thiolation (mammalian mitochondria)

Organisms with evidence: Homo sapiens, Thermus thermophilus, Escherichia coli str. K-12 substr. MG1655, Bacillus subtilis subsp. subtilis str. 168, Saccharomyces cerevisiae S288C
Source: MetaCyc
The source copy stores no step order; order and directions below are inferred from shared metabolites.

Identifier: PWY-7889
Pathway class: Nucleic Acid Processing
Expected taxonomic range: Metazoa; Eukaryota

Steps:
1. L-cysteine + an [L-cysteine desulfurase]-L-cysteine => L-alanine + an [L-cysteine desulfurase]-S-sulfanyl-L-cysteine (EC 2.8.1.7; RXN0-308)
   enzyme: cysteine desulfurase [Homo sapiens], encoded by NFS1 (HUSSY-08)
   enzyme: cysteine desulfurase [Thermus thermophilus], encoded by iscS (Q72LH2); cofactors: pyridoxal 5'-phosphate
   enzyme: L-cysteine:[protein cysteine] sulfurtransferase [Escherichia coli], encoded by iscS (b2530); cofactors: pyridoxal 5'-phosphate; located in cytosol
   enzyme: cysteine desulfurase [Bacillus subtilis], encoded by iscS (BSU29590)
   follows step 2
2. an [L-cysteine desulfurase]-S-sulfanyl-L-cysteine + a [3-mercaptopyruvate sulfurtransferase]-L-cysteine => an [L-cysteine desulfurase]-L-cysteine + a [3-mercaptopyruvate sulfurtransferase]-S-sulfanyl-L-cysteine (EC 2.8.1.-; RXN-18705)
   enzyme: cysteine desulfurase:TUM1 sulfurtransferase [Homo sapiens], encoded by MPST (P25325); located in mitochondrial lumen
   enzyme: cysteine desulfurase:TUM1 sulfurtransferase [Saccharomyces cerevisiae], encoded by TUM1 (YOR251C); located in mitochondrion, cytoplasm
   follows step 4
3. a uridine in tRNA + GTP + taurine + H2O + a 5,10-methylenetetrahydrofolate + an oxidized unknown electron carrier => a 5-taurinomethyluridine in tRNA + GDP + phosphate + a 7,8-dihydrofolate + 2 H+ + a reduced unknown electron carrier (RXN-16822)
   enzyme: 5-taurinomethyluridine-[tRNA] synthase [Homo sapiens], encoded by GTPBP3 (Q969Y2) + MTO1 (CGI-02), MTO1 (CGI-02)
   enzyme: 5-taurinomethyluridine-[tRNA] synthase [Homo sapiens], encoded by GTPBP3 (Q8TCY6); located in mitochondrial lumen
4. a [3-mercaptopyruvate sulfurtransferase]-S-sulfanyl-L-cysteine + a 5-taurinomethyluridine in tRNA + ATP + a reduced unknown electron carrier => a 5-taurinomethyl-2-thiouridine in tRNA + a [3-mercaptopyruvate sulfurtransferase]-L-cysteine + AMP + diphosphate + an oxidized unknown electron carrier + H+ (EC 2.8.1.14; RXN-16821)
   enzyme: tRNA 2-thiouridylase [Homo sapiens], encoded by TRMU (O75648); located in mitochondrial lumen
   follows step 2

Genes (7): NFS1, iscS, MPST, TUM1, GTPBP3, MTO1, TRMU
